Candidate Homo sapiens genes, from OCR of the figure and alias matching: HK2, LPCAT3, ACSL4, ALOX5, DNMT3B, SLC7A11, BECN1, IRF1

Caption: Ginsenosides ameliorate hepatic fibrosis through induction of HSC death. (1) Ginsenosides phosphorylate LKB1 and thus activate the LKB1-AMPK signaling pathway, inducing HSC apoptosis. (2) Ginsenosides bind with HK2 to prevent its degradation by serine proteases (SP), promoting ACSL4 expression. Elevated ACSL4 increases LPCAT3 levels, which then upregulate ALOX5, ultimately triggering HSC ferroptosis. Ginsenosides also upregulate miR-6945-3p which suppresses DNMT3B expression, consequently inhibiting ACSL4 methylation that facilitates ACSL4 ubiquitination and degradation, and thus inducing HSC ferroptosis via upregulating LPCAT3 and ALOX5. Ginsenosides increase BECN1 expression which inhibits SLC7A11 activity through direct interaction, therefore leading to HSC ferroptosis. Furthermore, ginsenosides elevate IRF1 recruitment to the SLC7A11 promoter, suppressing SLC7A11 transcription and thus initiating HSC ferroptosis
Paper: Ginsenosides: potential therapeutic agents against hepatic fibrosis. Zhengzheng Wu, et al. J Ginseng Res. 2026 Jul;50(4). PMC13324066, F3
Pathway figure: Ginsenosides ameliorate hepatic fibrosis through induction of HSC death
